Pathway: UMP biosynthesis via salvage pathway
Organism: Rhizobium etli (strain CIAT 652)

Class: Pyrimidine metabolism

Sub-pathway: UMP from uracil
Step 1 of 1: Uracil phosphoribosyltransferase, gene upp (RHECIAT_CH0000241), UniProt B3PXN0, EC 2.4.2.9
  UMP + diphosphate = 5-phospho-alpha-D-ribose 1-diphosphate + uracil [RHEA:13017]
  Cofactors: Mg(2+)
  Regulation: Allosterically activated by GTP.
  Evidence for the pathway: by sequence model
